Pathway figure: Identification of key biomarkers and potential signaling pathway associated with poor progression of gastric cancer
Paper: Identification of key biomarkers and potential signaling pathway associated with poor progression of gastric cancer. Yangzhi Hu, et al. Transl Cancer Res. 2020 Sep;9(9):5459-5472. PMC8799033, F6
Candidate Homo sapiens genes, from OCR of the figure and alias matching: CHAD, VWF, CD44, CD36, CD47

Caption: KEGG pathway enrichment re-analysis of the eight hub genes (COL4A1, COL6A3, COL1A2, COL1A1, THBS2, COL11A1, SPP1, FN1). Red star: hub genes.
